Short-patch base excision repair pathway
DNA Repair Pathways in Trypanosomatids: from DNA Repair to Drug Resistance. Marie-Michelle Genois, et al. Microbiol Mol Biol Rev. 2014 Mar;78(1):40-73. PMC3957735, F2

(A) Short-patch base excision repair pathway. This pathway involves the removal of damaged bases and leads to a repair track of a single nucleotide. (B) The long-patch base excision repair pathway produces a repair track of at least two nucleotides. (C) Alignment of PARP1 catalytic domains in human, Leishmania infantum, Leishmania major, Trypanosoma brucei, and Trypanosoma cruzi. The ADP-ribose transferase catalytic triad H-Y-E is highlighted.

Possible Homo sapiens genes, matched automatically to the figure's text: UNG, PCNA, XRCC1, PARP1
